Possible Homo sapiens genes, matched automatically to the figure's text: KLHL27, MVK, MVD
Possible Mus musculus genes, matched automatically to the figure's text: oh, Ipp, Mvk, Mvd

Caption: MVA pathway for the synthesis of isopentenyl diphosphate (IPP).
Paper: Chemistry, Pharmacology and Therapeutic Potential of Swertiamarin – A Promising Natural Lead for New Drug Discovery and Development. Nur Sakinah Muhamad Fadzil, et al. Drug Des Devel Ther. 2021;15:2721-2746. PMC8233004, F5
Pathway figure: Chemistry, Pharmacology and Therapeutic Potential of Swertiamarin – A Promising Natural Lead for New Drug Discovery and Development
